Ortholog: aquaporin-9
KEGG ortholog K09877
Symbol: AQP9

Pathways:
* Neutrophil extracellular trap formation (map04613)
* Bile secretion (map04976)

Functional classification:
* KEGG Orthology (KO) > Brite Hierarchies > Protein families: signaling and cellular processes > Transporters
* Transporters > Other transporters > Aquaporins and small neutral solute transporters > Aquaglyceroporins or glycerol-uptake facilitators

Genes in model organisms:
* Homo sapiens (human): AQP9
* Mus musculus (house mouse): Aqp9
* Rattus norvegicus (rat): Aqp9
* Danio rerio (zebrafish): aqp9b, aqp9a

Cross-references:
* GO: 0015250
* TC: 1.A.8.9

References:
* Ishibashi K et al. Cloning and functional expression of a new aquaporin (AQP9) abundantly expressed in the peripheral leukocytes permeable to water and urea, but not to glycerol. Biochem Biophys Res Commun 244:268-74 (1998) PMID:9514918
* Ishibashi K et al. Aquaporin water channels in mammals. Clin Exp Nephrol 13:107-17 (2009) doi:10.1007/s10157-008-0118-6
